IMP biosynthesis via de novo pathway in Sorangium cellulosum (strain So ce56) (Polyangium cellulosum (strain So ce56))

Class: Purine metabolism

Sub-pathway: 5-amino-1-(5-phospho-D-ribosyl)imidazole from N(2)-formyl-N(1)-(5-phospho-D-ribosyl)glycinamide
Step 2 of 2: Phosphoribosylformylglycinamidine cyclo-ligase, gene purM (sce8524), UniProt A9FYZ4, EC 6.3.3.1
  2-formamido-N(1)-(5-O-phospho-beta-D-ribosyl)acetamidine + ATP = 5-amino-1-(5-phospho-beta-D-ribosyl)imidazole + ADP + phosphate + H(+) [RHEA:23032]
  Location: Cytoplasm
  Evidence for the pathway: by sequence model

Sub-pathway: 5-formamido-1-(5-phospho-D-ribosyl)imidazole-4-carboxamide from 5-amino-1-(5-phospho-D-ribosyl)imidazole-4-carboxamide (10-formyl THF route)
Step 1 of 1: Bifunctional purine biosynthesis protein PurH, gene purH (sce3150), UniProt A9GIT1, EC 2.1.2.3, 3.5.4.10
  (6R)-10-formyltetrahydrofolate + 5-amino-1-(5-phospho-beta-D-ribosyl)imidazole-4-carboxamide = 5-formamido-1-(5-phospho-D-ribosyl)imidazole-4-carboxamide + (6S)-5,6,7,8-tetrahydrofolate [RHEA:22192]
  IMP + H2O = 5-formamido-1-(5-phospho-D-ribosyl)imidazole-4-carboxamide [RHEA:18445]
  Evidence for the pathway: by sequence model

Sub-pathway: IMP from 5-formamido-1-(5-phospho-D-ribosyl)imidazole-4-carboxamide
Step 1 of 1: Bifunctional purine biosynthesis protein PurH, gene purH (sce3150), UniProt A9GIT1, EC 2.1.2.3, 3.5.4.10
  (6R)-10-formyltetrahydrofolate + 5-amino-1-(5-phospho-beta-D-ribosyl)imidazole-4-carboxamide = 5-formamido-1-(5-phospho-D-ribosyl)imidazole-4-carboxamide + (6S)-5,6,7,8-tetrahydrofolate [RHEA:22192]
  IMP + H2O = 5-formamido-1-(5-phospho-D-ribosyl)imidazole-4-carboxamide [RHEA:18445]
  Evidence for the pathway: by sequence model
